A biochemical reaction

Equation:
4-Hydroxy-2,5-dimethylfuran-3(2H)-one + NADP+ <=> 4-Hydroxy-5-methyl-2-methylenefuran-3(2H)-one + NADPH + H+

Compounds:
NADPH (C00005, C21H30N7O17P3)
NADP+ (C00006, C21H29N7O17P3)
H+ (C00080, H)
4-Hydroxy-2,5-dimethylfuran-3(2H)-one (C20717, C6H8O3)
4-Hydroxy-5-methyl-2-methylenefuran-3(2H)-one (C20718)

Substrate-product pairs:
NADPH / NADP+ (RC00001)
4-Hydroxy-2,5-dimethylfuran-3(2H)-one / 4-Hydroxy-5-methyl-2-methylenefuran-3(2H)-one (RC03224)

Name of this reaction: 4-hydroxy-2,5-dimethylfuran-3(2H)-one:NADP+ oxidoreductase
KEGG reaction R10593

Enzymes:
2-methylene-furan-3-one reductase (EC 1.3.1.105)

Cross-references:
RHEA: 39114
